CFTR
Organism: Homo sapiens

Complexes listed under this subunit:
1. CFTR, GOPC [PDB; PDB:2lob]
2. CFTR, FLNA x2 [PDB; PDB:3isw]
3. CFTR-NHERF-beta(2)AR signaling complex: NHERF1, ADRB2, CFTR [CORUM, Compleat; PMID 12502786]
4. CFTR x5 [PDB; PDB:2bbs, PDB:6gk4, PDB:2pzg, PDB:6wbs, PDB:2bbt, PDB:2pzf, PDB:6uk1, PDB:6gjq]